Organism: Paraburkholderia phytofirmans (strain DSM 17436 / LMG 22146 / PsJN) (Burkholderia phytofirmans)

Sub-pathway: L-valine from pyruvate
Step 2 of 4: Ketol-acid reductoisomerase (NADP(+)), gene ilvC (Bphyt_1330), UniProt B2T2D1, EC 1.1.1.86
  (2R)-2,3-dihydroxy-3-methylbutanoate + NADP(+) = (2S)-2-acetolactate + NADPH + H(+) [RHEA:22068]
  (2R,3R)-2,3-dihydroxy-3-methylpentanoate + NADP(+) = (S)-2-ethyl-2-hydroxy-3-oxobutanoate + NADPH + H(+) [RHEA:13493]
  Cofactors: Mg(2+)
  Evidence for the pathway: by sequence model

Pathway: L-valine biosynthesis (amino-acid biosynthesis) in Paraburkholderia phytofirmans (strain DSM 17436 / LMG 22146 / PsJN) (Burkholderia phytofirmans).
